# Chinomethionat
KEGG compound C14514
Also called: Quinomethionate; 6-Methyl-2,3-quinoxalinedithiol cyclic S,S-dithiocarbonate

[Properties]
Formula: C10H6N2OS2
Exact mass: 233.9922
Mol weight: 234.2974

[Classification]
Pesticides > Pesticides > Insecticides > Acaricides

[Cross-references]
CAS: 2439-01-2
PubChem: 17395514
ChEBI: 34620
NIKKAJI: J3.029E
